Gene list: GEBP_TRANSCRIPTION_FACTOR_FAMILY
Species: Arabidopsis thaliana
Database: PlantGSEA
Description: GeBP Transcription Factor Family
Collection: other

Genes (16):
AT1G11510 AT1G44810 AT1G61730 AT1G66420 AT2G01370 AT2G25650 AT2G36340 AT3G04930 AT4G00250 AT4G00270 AT4G00390 AT4G00610 AT4G01260 AT4G25210 AT5G14280 AT5G28040
